EC 4.2.1.84: nitrile hydratase (BRENDA) (part 5 of 13)
Reaction: an aliphatic amide = A nitrile + H2O

Cofactors:
- pyrroloquinoline quinone; Pseudomonas chlororaphis, Rhodococcus ruber, Rhodococcus equi, Rhodococcus sp., Rhodococcus fascians, Rhodococcus erythropolis [Yamada 1996, Zhang 2009, Rzeznicka 2010, Ma 2010, Sun 2009, Zhou 2009, Yamanaka 2010]
- pyrroloquinoline quinone (prosthetic group, covalently bound pyrroloquinoline quinone, PQQ or a compound which closely resembles PQQ); Brevibacterium sp. [Nagasawa 1987a]

Metals and ions:
- CuSO4, CaCl2, ZnSO4, MnCl2, NaMnO4, FeCl3, FeSO4, AlCl3, BaCl2, SrCl2, NaWO4, SnCl2, BeSO4, NiCl2, PbCl2, LiCl and CoCl2 at 0.1% w/v neither inhibit nor enhance the enzyme activity; Rhodococcus rhodochrous [Nagasawa 1988]
- metal content is unusual for NHases; Rhodococcus sp. [Okamoto 2007]
- nitrile hydratase is a metalloenzyme; Pseudonocardia thermophila [Peplowski 2008]
- no activity with Fe2+; Aplysina cavernicola [Lipowicz 2013]
- not: Fe2+; Rhodococcus pyridinivorans [Kohyama 2006]
- redox potentials and structures of metal ion-enzyme complexes, overview; Pseudonocardia thermophila [Yano 2008]
- specific binding of the carboxylate group, as well as a more general electrostatic preference for negatively charged ligands revealed by binding of the Br- ions, overview; Pyrococcus abyssi [Raczynska 2011]
- the Agrobacterium tunefaciens enzyme does not contain Be, B, Mg, Al, Si, P, S, Ca, Ti, V, Cr, Mn, Ni, Cu, Zn, Se, Sr, Zr, Mo, Pd, Ag, Cd, Sn, Sb, Ba, Ta, W, Pt, Au, Hg, Pb, La, or Ce; Agrobacterium tumefaciens [Kobayashi 1995]
- the apoenzyme shows no detectable activity, a disulfide bond between highly conserved Co-binding residues alphaCys108 and alphaCys113 is formed in the apoenzyme structure; Pseudonocardia thermophila [Miyanaga 2004]
- acetate (the acetate ion binds close to Mg2+, and it interacts with two coordinating water molecules); Pyrococcus abyssi [Raczynska 2011]
- BaCl2 (1 mM, relative activity: 101.1%); Rhodococcus sp. [Song 2007b]
- CaCl2 (1 mM, relative activity: 102.0%); Rhodococcus sp. [Song 2007b]
- Co2+; Rhodococcus sp., Rhodococcus pyridinivorans [Kobayashi 1991, Yamada 1996, Precigou 2004]
- Co2+ (0.1% w/v, greatly increases the enzyme activity. Different Co2+ compounds increase the enzyme activity); Rhodococcus rhodochrous [Nagasawa 1988]
- Co2+ (5.7 atoms cobalt/mol enzyme, tightly bound to the protein); Rhodococcus rhodochrous [Nagasawa 1988]
- Co2+ (Co-type NHase); Pseudonocardia thermophila [Zhang 2013, Martinez 2014]
- Co2+ (about 1 mol of cobalt per mol of enzyme); Rhodococcus rhodochrous [Lan 2017]
- Co2+ (addition at 0.001% results in 68fold enhancement of activity); Rhodococcus pyridinivorans [Kohyama 2006]
- Co2+ (cannot replace ferrous or ferric ions); Pseudomonas chlororaphis [Yamada 1996]
- Co2+ (cobalt-containing nitrile hydratase); Pseudonocardia thermophila [Miyanaga 2004]
- Co2+ (cobalt-dependent enzyme type); Rhodopseudomonas palustris [van Pelt 2011]
- Co2+ (cobalt-type nitrile hydratase, and the addition of cobalt to the cell growth broth significantly stimulates nitrile hydratase activity. Supplementing cobalt to phosphate buffer containing purified enzyme has no effect on nitrile hydratase activity); Sinorhizobium meliloti [Sun 2016b]
- Co2+ (component of enzyme, one ion per holoenzyme, ICP-MS); Rhodococcus sp. [Okamoto 2007]
- Co2+ (contains approximately 11-12 mol cobalt/mol enzyme); Rhodococcus rhodochrous [Nagasawa 1991]
- Co2+ (enzyme of J1 strain contains cobalt); Rhodococcus rhodochrous [Kobayashi 1991, Nagasawa 1988]
- Co2+ (enzyme-bound); Agrobacterium tumefaciens [Kobayashi 1995]
- Co2+ (incorporated instead of Fe into the catalytic site with initial weak activity that increases when an oxidizing agent is added); Rhodococcus sp. [Nojiri 1999]
- Co2+ (incorporation of cobalt into L-NHase depends on the alpha-subunit exchange between cobalt-free, apo-L-NHase and its cobalt-containing mediator, NhlAE, i.e. holo-NhlAE, in a mode of post-translational maturation, i.e. self-subunit swapping. NhlE is recognized as a self-subunit swapping chaperone. Incorporation of cobalt into H-NHase also occurs via self-subunit swapping. Cobalt is inserted into cobalt-free, apo-NhhAG, but not into apo-H-NHase, suggesting that NhhG functions not only as a self-subunit swapping chaperone but also as a metallochaperone. Formation of large-sized complexes during self-subunit swapping in H-NHase. Self-subunit swapping mechanism, detailed overview); Rhodococcus rhodochrous [Zhou 2010]
- Co2+ (increase of activity of EDTA-dialysed enzyme, 120% activity); Rhodococcus sp. [Okamoto 2007]
- Co2+ (indispensable for high enzyme activity); Rhodococcus rhodochrous [Nagasawa 1988, Yamada 1996]
- Co2+ (induces the enzyme activity); Rhodococcus rhodochrous [Yamada 1996]
- Co2+ (no enzyme activity in medium without cobalt); Nocardia sp. [Wang 2007b]
- Co2+ (plays a role in the stabilization of the polypeptide structure); Rhodococcus rhodochrous [Kobayashi 1991]
- Co2+ (required); Rhodococcus erythropolis [Kamble 2010]
- Co2+ (requirement, 1.7 mol cobalt/mol enzyme); Rhodococcus rhodochrous [Wieser 1998]
- Co2+ (the enzyme expressed in the presence of 0.25 mM CoCl2 contains about 1.8 equivalents of cobalt per homodimer while the enzyme expressed in the absence of CoCl2 contains 1.6 cobalt ions per homodimer); Monosiga brevicollis [Martinez 2017]
- Co2+ (the enzyme is manganese-dependent, cobalt and nickel ions can substitute for it); Aplysina cavernicola [Lipowicz 2013]
- Co2+ (the enzyme requires non-corrin cobalt for its catalytic activity. Cobalt ions are necessary for the expression and activity of NHaseK in Escherichia coli); Klebsiella oxytoca [Guo 2015]
- Co2+ (the metal cofactor is located in the alpha-subunit at the interfacial active site of the heterodimeric enzyme); Streptomyces rimosus [Nelp 2014]
- Co2+ cobalt-containing nitrile hydratase, noncorrin cobalt at the catalytic center, structure, overview. Two cysteine residues (alphaCys111 and alphaCys113) coordinated to the cobalt are posttranslationally modified to cysteine-sulfinic acid and to cysteine-sulfenic acid, respectively; Pseudonocardia thermophila [Miyanaga 2001]
- Co3+; Pseudomonas putida [Kobayashi 1998]
- Co3+ (CD spectrum suggests low-spin Co3+ in tetragonally-distorted octahedral ligand field); Pseudomonas putida [Payne 1997]
- Co3+ (a Co-type NHase, Co3+ coordinated to a water molecule forms a Co-OH complex mediated by the oxidized alpha-CEA113); Pseudonocardia thermophila [Yu 2008]
- Co3+ (a cobalt-containing NHase in strain F28); Mesorhizobium sp. [Feng 2008]
- Co3+ (contains nonheme iron or noncorrin cobalt, the ion is bound buried in the protein core at the interface of two domains alpha and beta); Rhodococcus sp. [Kubiak 2008]
- Co3+ (the enzyme belongs to the CoIII-NHase group of enzymes, octahedrally coordinated metal ion with two deprotonated backbone amides as ligands as well as three cysteine residues, two of which are posttranslationally oxidized to cysteine-sulfenic and cysteine-sulfinic acids); Pseudonocardia thermophila [Hopmann 2008]
- Co3+ (the incorporation of cobalt into L-NHase is depend on the alpha-subunit exchange between apo-L-NHase and NhlAE, cobalt is inserted into both the cobaltfree maturation mediator NhlAE (apo-NhlAE) and the cobalt-free alpha-subunit in an NhlE-dependent manner in the presence of cobalt and dithiothreitol in vitro); Rhodococcus fascians [Zhou 2009]
- Co3+ (the unique active site structure of metalloenzyme nitrile hydratase includes a central metal ion, Co3+ or Fe3+, coordinated octahedrally by two amide nitrogens from the peptide backbone, one cysteine sulfur and two oxidized cysteine sulfurs, Cys-SO and Cys-SO2); Pseudonocardia thermophila [Yano 2008]
- Cobalt (belongs to the cobalt NHase family of enzymes); Serratia marcescens [Jin 2010]
- CoCl2 (1 mM, relative activity: 106.4%); Rhodococcus sp. [Song 2007b]
- Cu2+ (component of enzyme, two ions per holoenzyme, ICP-MS); Rhodococcus sp. [Okamoto 2007]
- Fe2+; Rhodococcus rhodochrous [Kobayashi 1991, Yamada 1996]
- Fe2+ (0.01 mM ferric citrate increases the enzyme activity); Rhodococcus sp. [Murakami 2000]
- Fe2+ (Fe-type NHase); Rhodococcus erythropolis, Pseudomonas putida [Zhang 2013, Pei 2014]
- Fe2+ (a protein-bound six-coordinate mononuclear non-heme iron with a mixed sulfur and nitrogen or oxygen coordination sphere. Three of the five cysteines in the enzyme in a tentatively assigned metal binding site); Brevibacterium sp. [Nelson 1991]
- Fe2+ (an FeIII-NHase with a non-heme iron center. Structure of NHase active site showing the FeIII coordination sphere and some conserved residues, overview); Rhodococcus erythropolis [Hopmann 2014]
- Fe2+ (at 0.1% w/v does not enhance the enzyme activity); Rhodococcus rhodochrous [Nagasawa 1988]
- Fe2+ (contains approximately 3 g-atoms iron/mol enzyme, tightly bound to the protein); Brevibacterium sp. [Nagasawa 1986]
- Fe2+ (contains approximately 4 mol iron/mol enzyme); Pseudomonas chlororaphis [Nagasawa 1987b]
- Fe2+ (direct binding of the substrate to the Fe(III)-active site of the enzyme); Brevibacterium sp. [Nagasawa 1987a]
- Fe2+ (enzyme of sp. N-774 contains ferric iron); Rhodococcus sp. [Kobayashi 1991]
- Fe2+ (enzyme-bound); Agrobacterium tumefaciens [Kobayashi 1995]
- Fe2+ (ferric citrate has no effect on the enzyme activity); Comamonas testosteroni [Stevens 2003]
- Fe2+ (ferrous or ferric ions greatly increase the enzyme activity); Pseudomonas chlororaphis [Yamada 1996]
- Fe2+ (iron-dependent enzyme type); Rhodococcus erythropolis [van Pelt 2011]
- Fe2+ (iron-type metalloenzyme); Pseudomonas sp. [Duca 2014]
- Fe2+ (iron-type nitrile hydratase); Rhodococcus equi [Gumataotao 2013]
- Fe2+ (non-heme ferric iron in the catalytic center); Rhodococcus sp. [Murakami 2000]
- Fe2+ (non-heme iron enzyme with a typical low-spin Fe(III)-active center); Brevibacterium sp., Pseudomonas chlororaphis, Rhodococcus sp. [Sugiura 1987, Nagasawa 1987a, Yamada 1996, Nakasako 1999]
- Fe2+ (the enzyme contains iron); Corynebacterium sp. [Tani 1989]
- Fe2+ (two mol iron/mol of enzyme); Brevibacterium sp. [Kopf 1996]
- Fe2+ with cobalt substitution for iron, the enzyme activity becomes weak; Pseudonocardia thermophila [Miyanaga 2001]
- Fe3+; Rhodococcus sp. [Kobayashi 1998]
- Fe3+ (Fe-type nitrile hydratase. Iron content of wild-type enzyme is 1.4 equivalents of iron per (alphabeta)2 heterotetramer. Mutating the active site alphaH80, alphaHs81, and alphaR157 residues have little or no effect on the incorporation of iron into the active site. In the alpha-subunit mutant enzyme (H80W/H81W, H80A/H81A and R157A), hydrogen-bonding interactions crucial for the catalytic function of the alphaCys104-SOH ligand are disrupted. Disruption of these hydrogen bonding interactions likely alters the nucleophilicity of the sulfenic acid oxygen and the Lewis acidity of the active site Fe(III) ion); Comamonas testosteroni [Martinez 2015]
- Fe3+ (NHase N'4 is a Fe-type enzyme with a Cys109-Ser110-Leu111-Cys112-Ser113-Cys114 sequence); Rhodococcus erythropolis [Choi 2008]
- Fe3+ (a Fe-type NHase); Rhodococcus equi [Rzeznicka 2010]
- Fe3+ (contains nonheme iron or noncorrin cobalt, the ion is bound buried in the protein core at the interface of two domains alpha and beta, photosensitivity of the Fe-type NHase); Rhodococcus sp. [Kubiak 2008]
- Fe3+ (has an unusual Fe3+ center with two modified Cys ligands); Rhodococcus erythropolis [Yamanaka 2010]
- Fe3+ (non-heme iron enzyme); Rhodococcus sp. [Rose 2010]
- Fe3+ (the enzyme belongs to the FeIII-NHase group of enzymes, octahedrally coordinated metal ion with two deprotonated backbone amides as ligands as well as three cysteine residues, two of which are posttranslationally oxidized to cysteine-sulfenic and cysteine-sulfinic acids); Rhodococcus erythropolis [Hopmann 2008]
- Fe3+ (the enzyme contains an Fe(III) ion coordinated in a characteristic claw setting by an axial cysteine thiolate, two equatorial peptide nitrogens, the sulfur atoms of equatorial cysteine-sulfenic and cysteine-sulfinic acids, and an axial water/hydroxyl moiety. The cysteine-sulfenic acid is susceptible to oxidation, and the enzyme is traditionally prepared using butyric acid as an oxidative protectant. The as-prepared enzyme exhibits a complex electron paramagnetic resonance spectrum due to multiple low-spin (S = 1/2) Fe(III) species); Rhodococcus equi [Stein 2017]
- Fe3+ (the unique active site structure of metalloenzyme nitrile hydratase includes a central metal ion, Co3+ or Fe3+, coordinated octahedrally by two amide nitrogens from the peptide backbone, one cysteine sulfur and two oxidized cysteine sulfurs, Cys-SO and Cys-SO2); Pseudonocardia thermophila [Yano 2008]
- Iron (non-heme iron center); Rhodococcus sp. [Suzuki 2004]
- Mg2+ (Mg2+ bound in chain B interacts with five water molecules and Asn49B); Pyrococcus abyssi [Raczynska 2011]
- Mg2+ (increase of activity of EDTA-dialysed enzyme, 130% activity); Rhodococcus sp. [Okamoto 2007]
- Mn2+ (the enzyme is manganese-dependent, cobalt and nickel ions can substitute for it. One site binding model with Km = 0.8 mM); Aplysina cavernicola [Lipowicz 2013]
- Na2MoO4 (1 mM, relative activity: 102.1%); Rhodococcus sp. [Song 2007b]
- Ni2+ (the enzyme is manganese-dependent, cobalt and nickel ions can substitute for it); Aplysina cavernicola [Lipowicz 2013]
- structure comparison with the Fe-type NHase, overview. In cobalt-containing nitrile hydratase, a tryptophan residue betaTrp72, which may be involved in substrate binding, replaces the tyrosine residue of iron-containing nitrile hydratase; Pseudonocardia thermophila [Miyanaga 2001]
- Zn2+ (component of enzyme, one ion per holoenzyme, ICP-MS); Rhodococcus sp. [Okamoto 2007]

Activators (+):
- enzyme is inactive in the dark due to an endogenous nitric oxide molecule bound to the iron center, and is activated by photodissociation; Rhodococcus sp. [Suzuki 2004]
- the enzyme does not require the help of a P47K activator protein to be active; Pseudomonas sp. [Duca 2014]
- the enzyme is activated by absorption of photons of wavelength of about 630 nm; Rhodococcus sp. [Kubiak 2008]
- acrylonitrile (below); Rhodococcus sp. [Wang 2007a]
- activator 17K (the putative activator (17K, MW 17 kDa) gene next to the beta-subunit gene is proven to be important for the functional expression of recombinant NHaseK in Escherichia coli); Klebsiella oxytoca [Guo 2015]
- crotonamide (induces high and low molecular mass forms of the enzyme); Rhodococcus rhodochrous [Yamada 1996]
- cyclohexanecarboxamide (induces the low molecular mass form of the enzyme); Rhodococcus rhodochrous [Yamada 1996]
- dimethylformamide (addition to increase the accessibility of nitrile groups at concentration no higher than 0.5% is beneficial for activity); Rhodococcus rhodochrous [Tauber 2000]
- glycine-NaOH (activates); Arthrobacter sp. [Asano 1982]
- light; Rhodococcus sp. [Nagamune 1991]
- light (effective wavelength: 370 nm); Corynebacterium nitrilophilus [Amarant 1989]
- light (restores activity inhibited by NO); Rhodococcus sp. [Nojiri 1999]
- light (the enzyme activity is increased by exposure to near ultra-violet light); Rhodococcus sp. [Yamada 1996, Kobayashi 1998]
- methacrylamide (induces the enzyme); Pseudomonas chlororaphis [Sakashita 2008]
- NH4Cl; Rhodococcus sp. [Wang 2007a]
- NHase activator protein (the activator gene encding activator protein might be involved in protein folding of the alpha- and beta-subunits of NHase); Pseudomonas putida [Pei 2014]
- nitric oxide (the inactive (dark form) nitric oxide-bound enzyme is activated when exposed to light via the release of nitric oxide from the iron center); Rhodococcus sp. [Rose 2010]
- nitrile hydratase activator protein (residue aTyr114 may be involved in the interaction with the nitrile hydratase activator protein of Pseudomonas thermophila); Pseudonocardia thermophila [Miyanaga 2004]
- P14 protein (protein encoded in an open frame of the structural frames that is essential for optimal activity of NHase over-produced in Escherichia coli); Pseudomonas putida [Wu 1997]
- potassium hexacyanoferrate (oxidizing agent that activates the Co-substituted enzyme by oxidizing the Co2+ atom and/or modification of a alphaCys-112 to cysteine-sulfinic acid); Rhodococcus sp. [Nojiri 1999]
- Urea (induces the high molecular mass form of the enzyme); Rhodococcus rhodochrous [Yamada 1996]
- Urea (required); Rhodococcus pyridinivorans [Precigou 2004]

Inhibitors (-):
- activity is strongly and reversibly inhibited by alpha-amino and alpha-hydroxynitriles; Corynebacterium nitrilophilus [Amarant 1989]
- enzyme is inactive in the dark due to an endogenous nitric oxide molecule bound to the iron center, and is activated by photodissociation; Rhodococcus sp. [Suzuki 2004]
- enzyme-boronic acid complexes represent a snapshot of reaction intermediates; enzyme-boronic acid complexes represent a snapshot of reaction intermediates; Pseudonocardia thermophila [Martinez 2014]
- high concentrations of acrylonitrile inhibit the enzyme activity; Pseudomonas chlororaphis [Yamada 1996]
- maleic, succinic, glutaric and pimelic acid do not act as inhibitors; Brevibacterium sp. [Kopf 1996]
- no inhibition by 2-mercaptoethanol; Mesorhizobium sp. [Feng 2008]
- not inhibited by dithiothreitol, phenylmethylsulfonylfluoride, and beta-mercaptoethanol; Rhodococcus rhodochrous [Prasad 2009]
- product inhibition at high concentrations; Pseudomonas putida [Cui 2014]
- the enzyme from Alcaligenes faecalis strain CCTCC M 208168 is resistant to inhibition by cyanide; Alcaligenes faecalis [Lin 2012]
- the enzyme from Bacillus subtilis CCTCC M 206038 is resistant to inhibition by cyanide; Bacillus subtilis [Lin 2012]
- the enzyme from Rhodococcus boritolerans strain CCTCC M 208108 is resistant to inhibition by cyanide; Rhodococcus boritolerans [Lin 2012]
- the enzyme from Rhodococcus ruber strain CCTCC M 206040 is resistant to inhibition by cyanide; Rhodococcus ruber [Lin 2012]
- the enzyme from Rhodococcus sp. {G20} is resistant to inhibition by cyanide; the enzyme from Rhodococcus sp. strain N595 is resistant to inhibition by cyanide; the enzyme from Rhodococcus sp. strain P4 is resistant to inhibition by cyanide; the enzyme from Rhodococcus sp. strain ZA0707 is resistant to inhibition by cyanide; Rhodococcus sp. [Lin 2012]
- the enzyme from Serratia marcescens CCTCC M 208231 is resistant to inhibition by cyanide; Serratia marcescens [Lin 2012]
- (NH4)2S2O8 (23% inhibition at 10 mM, 22% inhibition at 1 mM); Mesorhizobium sp. [Feng 2008]
- 1,10-phenanthroline (1 mM); Corynebacterium sp. [Tani 1989]
- 1,10-phenanthroline (1-5 mM); Pseudomonas chlororaphis [Nagasawa 1987b]
- 1,10-phenanthroline (39% reduced activity at 1 mM); Rhodococcus erythropolis [Choi 2008]
- 1-butaneboronic acid (competitive inhibitor, binds directly to the low-spin Co(III) ion in the active site of PtNHase; competitive inhibitor, binds directly to the low-spin Co(III) ion in the active site of PtNHase); Pseudonocardia thermophila [Martinez 2014]
- 2,2'-dipyridyl (1-5 mM); Pseudomonas chlororaphis [Nagasawa 1987b]
- 2-mercaptoethanol; Rhodococcus sp. [Hjort 1990]
- 2-mercaptoethanol (9% reduced activity at 1 mM); Rhodococcus erythropolis [Choi 2008]
- 2-Nitrophenol (10 microM, 40-50% residual activity of NilFe, 90% residual activity of NilCo); Comamonas testosteroni [Sari 2007]
- 3-Cyanopyridine (1 M, 40% decrease of activity, low-molecular weight nitrile hydratase; high-molecular weight nitrile hydratase show almost no inhibition at 1 M); Rhodococcus rhodochrous [Lan 2017]
- 3-Cyanopyridine (the soluble enzyme shows about 15% residual activity at 500 mM 3-cyanopyridine, NHase immobilized to EupergitC and cross-linked with 1-ethyl-3-(dimethylamino-propyl) carbodiimide shows approximately 50% reduction in 3-cyanopyridine inhibition (about 65% residual activity at 500 mM 3-cyanopyridine)); Aeribacillus pallidus [Chiyanzu 2010]
- 3-Nitrophenol (10 microM, 40-50% residual activity of NilFe, fully active NilCo); Comamonas testosteroni [Sari 2007]
- 4-nitrophenol (10 microM, 40-50% residual activity of NilFe, 80% residual activity of NilCo); Comamonas testosteroni [Sari 2007]
- 5-aminotetrazole monohydrate; Rhodococcus sp. [Kaakeh 1991]
- 7-Chloro-4-nitrobenzo-2-oxa-1,3-diazole; Comamonas testosteroni [Sari 2007]
- 8-hydroxyquinoline; Pseudomonas chlororaphis [Nagasawa 1987b]
- acetamide (10 mM, product inhibition, reduction of acrylonitrile degrading activity from 1.2 micromol/min/mg to 1.0 micromol/min/mg); Rhodococcus sp. [Okamoto 2007]
- acetate; Corynebacterium nitrilophilus [Amarant 1989]
- acetone (2% (v/v), 70.3% inhibition); Sinorhizobium meliloti [Sun 2016b]
- Acrylamide; Rhodococcus sp. [Wang 2007a]
- Acrylamide (NHases exhibit low product acrylamide tolerance); Pseudomonas putida [Liu 2014]

References:
[Asano 1982] Asano, Y.; Fujishiro, K.; Tani, Y.; Yamada, H. Aliphatic nitrile hydratase from Arthrobacter sp. J-1. Purification and characterization (1982), Agric. Biol. Chem., 46, 1165-1174.
[Amarant 1989] Amarant, T.; Vered, Y.; Bohak, Z. Substrates and inhibitors of the nitrile hydratase and amidase of Corynebacterium nitrilophilus (1989), Biotechnol. Appl. Biochem., 11, 49-59.
[Hjort 1990] Hjort, C.M.; Godtfredsen, S.E.; Emborg, C. Isolation and characterization of a nitrile hydratase from Rhodococcus sp. (1990), J. Chem. Technol. Biotechnol., 48, 217-226.
[Sugiura 1987] Sugiura, Y.; Kuwahara, J.; Nagasawa, T.; Yamada, H. Nitrile hydratase: The first non-heme iron enzyme with a typical low-spin Fe(III)-active center (1987), J. Am. Chem. Soc., 109, 5848-5850.
[Kobayashi 1991] Kobayashi, M.; Nishiyama, M.; Nagasawa, T.; Horinouchi, S.; Beppu, T.; Yamada, H. Cloning, nucleotide sequence and expression in Escherichia coli of two cobalt-containing nitrile hydratase genes from Rhodococcus rhodochrous J1 (1991), Biochim. Biophys. Acta, 1129, 23-33.
[Nagamune 1991] Nagamune, T.; Honda, J.; Cho, W-D.; Kamiya, N.; Teratani, Y.; Hirata, A.; Sasabe, H.; Endo, I. Crystallization of a photosensitive nitrile hydratase from Rhodococcus sp. N-771 (1991), J. Mol. Biol., 220, 221-222.
[Nelson 1991] Nelson, M.J.; Jin, H.; Turner, I.M.; Grove, G.; Scarrow, R.C.; Brennan, B.A.; Que, L. A novel iron-sulfur center in nitrile hydratase from Brevibaterium sp. (1991), J. Am. Chem. Soc., 113, 7072-7073.
[Nagasawa 1986] Nagasawa, T.; Ryuno, K.; Yamada, H. Nitrile hydratase of Brevibacterium R312 -Purification and characterization- (1986), Biochem. Biophys. Res. Commun., 139, 1305-1312.
[Nagasawa 1988] Nagasawa, T.; Takeuchi, K.; Yamada, H. Occurrence of a cobalt-induced and cobalt-containing nitrile hydratase in Rhodococcus rhodochrous J1 (1988), Biochem. Biophys. Res. Commun., 155, 1008-1016.
[Kaakeh 1991] Kaakeh, M.R.; Legras, J.L.; Duran, R.; Chion, Ch.K.N.C.K.; Arnaud, A.; Galzy, P. Purification and properties of the nitrile hydratase of a new strain of Rhodococcus sp. (1991), Zentralbl. Mikrobiol., 146, 89-98.
[Tani 1989] Tani, Y.; Kurihara, M.; Nishise, H. Characterization of nitrile hydratase and amidase, which are responsible for the conversion of dinitriles to mononitriles from Corynebacterium sp. (1989), Agric. Biol. Chem., 53, 3151-3158.
[Nagasawa 1987a] Nagasawa, T.; Yamada, H. Nitrile hydratase is a quinoprotein. A possible new function of pyrroloquinoline: Activation of H2O in an enzymatic hydratation reaction (1987), Biochem. Biophys. Res. Commun., 147, 701-709.
[Nagasawa 1991] Nagasawa, T.; Takeuchi, K.; Yamada, H. Characterization of a new cobalt-containing nitrile hydratase purified from urea-induced cells of Rhodococcus rhodochrous J1 (1991), Eur. J. Biochem., 196, 581-589.
[Nagasawa 1987b] Nagasawa, T.; Nanba, H.; Ryuno, K.; Takeuchi, K.; Yamada, H. Nitrile hydratase of Pseudomonas chlororaphis B23. Purification and characterization (1987), Eur. J. Biochem., 162, 691-698.
[Murakami 2000] Murakami, T.; Nojiri, M.; Nakayama, H.; Odaka, M.; Yohda, M.; Dohmae, N.; Takio, K.; Nagamune, T.; Endo, I. Post-translational modification is essential for catalytic activity of nitrile hydratase (2000), Protein Sci., 9, 1024-1030.
[Stevens 2003] Stevens, J.M.; Rao Saroja, N.; Jaouen, M.; Belghazi, M.; Schmitter, J-M.; Mansuy, D.; Artaud, I.; Sari, M-A. Chaperone-assisted expression, purification, and characterization of recombinant nitrile hydratase NI1 from Comamonas testosteroni (2003), Protein Expr. Purif., 29, 70-76.
[Yamada 1996] Yamada, H.; Kobayashi, M. Nitrile hydratase and its application to industrial production of acrylamide (1996), Biosci. Biotechnol. Biochem., 60, 1391-1400.
[Nojiri 1999] Nojiri, M.; Yohda, M.; Odaka, M.; Matsushita, Y.; Tsujimura, M.; Yoshida, T.; Dohmae, N.; Takio, K.; Endo, I. Functional expression of nitrile hydratase in Escherichia coli: requirement of a nitrile hydratase activator and post-translational modification of a ligand cysteine (1999), J. Biochem., 125, 696-704.
[Kopf 1996] Kopf, M-A.; Bonnet, D.; Artaud, I.; Pétré, D.; Mansuy, D. Key role of alkanoic acids on the spectral properties, activity, and active-site stability of iron-containing nitrile hydratase from Brevibacterium R312 (1996), Eur. J. Biochem., 240, 239-244.
[Wieser 1998] Wieser, M.; Takeuchi, K.; Wada, Y.; Yamada, H.; Nagasawa, T. Low-molecular-mass nitrile hydratase from Rhodococcus rhodochrous J1: purification, substrate specificity and comparison with the analogous high-molecular-mass enzyme (1998), FEMS Microbiol. Lett., 169, 17-22.
[Nakasako 1999] Nakasako, M.; Odaka, M.; Yohda, M.; Dohmae, N.; Takio, K.; Kamiya, N.; Endo, I. Tertiary and quaternary structures of photoreactive Fe-type nitrile hydratase from Rhodococcus sp. N-771: roles of hydration water molecules in stabilizing the structures and the structural origin of the substrate specificity of the enzyme (1999), Biochemistry, 38, 9887-9898.
[Payne 1997] Payne, M.S.; Wu, S.; Fallon, R.D.; Tudor, G.; Stieglitz, B.; Turner, I.M., Jr.; Nelson, M.J. A stereoselective cobalt-containing nitrile hydratase (1997), Biochemistry, 36, 5447-5454.
[Wu 1997] Wu, S.; Fallon, R.D.; Payne, M.S. Over-production of stereoselective nitrile hydratase from Pseudomonas putida 5B in Escherichia coli: activity requires a novel downstream protein (1997), Appl. Microbiol. Biotechnol., 48, 704-708.
[Kobayashi 1998] Kobayashi, M.; Shimizu, S. Metalloenzyme nitrile hydratase: structure, regulation, and application to biotechnology (1998), Nat. Biotechnol., 16, 733-736.
[Tauber 2000] Tauber, M.M.; Cavaco-Paulo, A.; Robra, K.; Gubitz, G.M. Nitrile hydratase and amidase from Rhodococcus rhodochrous hydrolyze acrylic fibers and granular polyacrylonitriles (2000), Appl. Environ. Microbiol., 66, 1634-1638.
[Miyanaga 2004] Miyanaga, A.; Fushinobu, S.; Ito, K.; Shoun, H.; Wakagi, T. Mutational and structural analysis of cobalt-containing nitrile hydratase on substrate and metal binding (2004), Eur. J. Biochem., 271, 429-438.
[Kohyama 2006] Kohyama, E.; Yoshimura, A.; Aoshima, D.; Yoshida, T.; Kawamoto, H.; Nagasawa, T. Convenient treatment of acetonitrile-containing wastes using the tandem combination of nitrile hydratase and amidase-producing microorganisms (2006), Appl. Microbiol. Biotechnol., 72, 600-606.
[Precigou 2004] Precigou, S.; Wieser, M.; Pommares, P.; Goulas, P.; Duran, R. Rhodococcus pyridinovorans MW3, a bacterium producing a nitrile hydratase (2004), Biotechnol. Lett., 26, 1379-1384.
[Suzuki 2004] Suzuki, H.; Nojiri, M.; Kamiya, N.; Noguchi, T. Thermal equilibrium of two conformations in photosensitive nitrile hydratase probed by the FTIR band of nitric oxide bound to the non-heme iron center (2004), J. Biochem., 136, 115-121.
[Song 2007b] Song, L.; Wang, M.; Yang, X.; Qian, S. Purification and characterization of the enantioselective nitrile hydratase from Rhodococcus sp. AJ270 (2007), Biotechnol. J., 2, 717-724.
[Wang 2007a] Wang, C.; Zhang, G.; Xu, X.; Li, C. Inducing expression and reaction characteristic of nitrile hydratase from Rhodococcus sp. SHZ-1 (2007), Chin. J. Chem. Engin., 15, 573-578.
[Sari 2007] Sari, M.A.; Jaouen, M.; Saroja, N.R.; Artaud, I. Influence of cobalt substitution on the activity of iron-type nitrile hydratase: are cobalt type nitrile hydratases regulated by carbon monoxide? (2007), J. Inorg. Biochem., 101, 614-622.
[Okamoto 2007] Okamoto, S.; Eltis, L.D. Purification and characterization of a novel nitrile hydratase from Rhodococcus sp. RHA1 (2007), Mol. Microbiol., 65, 828-838.
[Wang 2007b] Wang, Y.; Zheng, Y.; Xue, J.; Shen, Y. Characterization of nitrile hydratation catalyzed by Nocardia sp. 108 (2007), World J. Microbiol. Biotechnol., 23, 355-362.
[Kubiak 2008] Kubiak, K.; Nowak, W. Molecular dynamics simulations of the photoactive protein nitrile hydratase (2008), Biophys. J., 94, 3824-3838.
[Yano 2008] Yano, T.; Ozawa, T.; Masuda, H. Structural and functional model systems for analysis of the active center of nitrile hydratase (2008), Chem. Lett., 37, 672-677.
[Peplowski 2008] Peplowski, L.; Kubiak, K.; Nowak, W. Mechanical aspects of nitrile hydratase enzymatic activity. Steered molecular dynamics simulations of Pseudonocardia thermophila JCM 3095 (2008), Chem. Phys. Lett., 467, 144-149.
[Hopmann 2008] Hopmann, K.H.; Himo, F. On the role of tyrosine as catalytic base in nitrile hydratase (2008), Eur. J. Inorg. Chem., 2008, 3452-3459.
[Sakashita 2008] Sakashita, T.; Hashimoto, Y.; Oinuma, K.; Kobayashi, M. Transcriptional regulation of the nitrile hydratase gene cluster in Pseudomonas chlororaphis B23 (2008), J. Bacteriol., 190, 4210-4217.
[Choi 2008] Choi, Y.H.; Uhm, K.; Kim, H. Biochemical characterization of Rhodococcus erythropolis N'4 nitrile hydratase acting on 4-chloro-3-hydroxybutyronitrile (2008), J. Mol. Catal. B, 55, 157-163.
[Yu 2008] Yu, H.; Liu, J.; Shen, Z. Modeling catalytic mechanism of nitrile hydratase by semi-empirical quantum mechanical calculation (2008), J. Mol. Graph. Model., 27, 522-528.
[Feng 2008] Feng, Y.; Chen, P.; Wen, F.; Hsiao, W.; Lee, C. Nitrile hydratase from Mesorhizobium sp. F28 and its potential for nitrile biotransformation (2008), Process Biochem., 43, 1391-1397.
[Zhang 2009] Zhang, J.; Wang, M.; Sun, H.; Li, X.; Zhong, L. Isolation and characterization of Rhodococcus ruber CGMCC3090 that hydrolyzes aliphatic, aromatic and heterocyclic nitriles (2009), Afr. J. Biotechnol., 8, 5467-5475.
[Rzeznicka 2010] Rzeznicka, K.; Schaetzle, S.; Boettcher, D.; Klein, J.; Bornscheuer, U.T. Cloning and functional expression of a nitrile hydratase (NHase) from Rhodococcus equi TG328-2 in Escherichia coli, its purification and biochemical characterisation (2010), Appl. Microbiol. Biotechnol., 85, 1417-1425.
[Ma 2010] Ma, Y.; Yu, H.; Pan, W.; Liu, C.; Zhang, S.; Shen, Z. Identification of nitrile hydratase-producing Rhodococcus ruber TH and characterization of an amiE-negative mutant (2010), Biores. Technol., 101, 285-291.
[Sun 2009] Sun, X.; Yy, H.; Shen, Z. Deactivation kinetics of nitrile hydratase in free resting cells (2009), Chin. J. Chem. Engin., 17, 822-828.
[Prasad 2009] Prasad, S.; Raj, J.; Bhalla, T. Purification of a hyperactive nitrile hydratase from resting cells of Rhodococcus rhodochrous PA-34 (2009), Indian J. Microbiol., 49, 237-242.
[Rose 2010] Rose, M.J.; Betterley, N.M.; Oliver, A.G.; Mascharak, P.K. Binding of nitric oxide to a synthetic model of iron-containing nitrile hydratase (Fe-NHase) and its photorelease: relevance to photoregulation of Fe-NHase by NO (2010), Inorg. Chem., 49, 1854-1864.
[Zhou 2009] Zhou, Z.; Hashimoto, Y.; Kobayashi, M. Self-subunit swapping chaperone needed for the maturation of multimeric metalloenzyme nitrile hydratase by a subunit exchange mechanism also carries out the oxidation of the metal ligand cysteine residues and insertion of cobalt (2009), J. Biol. Chem., 284, 14930-14938.
[Yamanaka 2010] Yamanaka, Y.; Hashimoto, K.; Ohtaki, A.; Noguchi, K.; Yohda, M.; Odaka, M. Kinetic and structural studies on roles of the serine ligand and a strictly conserved tyrosine residue in nitrile hydratase (2010), J. Biol. Inorg. Chem., 15, 655-665.
[Chiyanzu 2010] Chiyanzu, I.; Cowan, D.; Burton, S. Immobilization of Geobacillus pallidus RAPc8 nitrile hydratase (NHase) reduces substrate inhibition and enhances thermostability (2010), J. Mol. Catal. B, 63, 109-115.
[Jin 2010] Jin, L.; Liu, Z.; Zheng, Y.; Shen, Y. Identification and characterization of Serratia marcescens ZJB-09104, a nitrile-converting bacterium (2010), World J. Microbiol. Biotechnol., 26, 817-823.
[Zhou 2010] Zhou, Z.; Hashimoto, Y.; Cui, T.; Washizawa, Y.; Mino, H.; Kobayashi, M. Unique biogenesis of high-molecular mass multimeric metalloenzyme nitrile hydratase: intermediates and a proposed mechanism for self-subunit swapping maturation (2010), Biochemistry, 49, 9638-9648.
[Lin 2012] Lin, Z.J.; Zheng, R.C.; Wang, Y.J.; Zheng, Y.G.; Shen, Y.C. Enzymatic production of 2-amino-2,3-dimethylbutyramide by cyanide-resistant nitrile hydratase (2012), J. Ind. Microbiol. Biotechnol., 39, 133-141.
[Raczynska 2011] Raczynska, J.E.; Vorgias, C.E.; Antranikian, G.; Rypniewski, W. Crystallographic analysis of a thermoactive nitrilase (2011), J. Struct. Biol., 173, 294-302.
[Kamble 2010] Kamble, A.L.; Meena, V.S.; Banerjee, U.C. Effect of agitation and aeration on the production of nitrile hydratase by Rhodococcus erythropolis MTCC 1526 in a stirred tank reactor (2010), Lett. Appl. Microbiol., 51, 413-420.
[Kobayashi 1995] Kobayashi, M.; Suzuki, T.; Fujita, T.; Masuda, M.; Shimizu, S. Occurrence of enzymes involved in biosynthesis of indole-3-acetic acid from indole-3-acetonitrile in plant-associated bacteria, Agrobacterium and Rhizobium (1995), Proc. Natl. Acad. Sci. USA, 92, 714-718.
[Zhang 2013] Zhang, Y.; Zeng, Z.; Zeng, G.; Liu, X.; Chen, M.; Liu, L.; Liu, Z.; Xie, G. Enzyme-substrate binding landscapes in the process of nitrile biodegradation mediated by nitrile hydratase and amidase (2013), Appl. Biochem. Biotechnol., 170, 1614-1623.
[Duca 2014] Duca, D.; Rose, D.R.; Glick, B.R. Characterization of a nitrilase and a nitrile hydratase from Pseudomonas sp. UW4 that converts indole-3-acetonitrile to produce indole-3-acetic acid (2014), Appl. Environ. Microbiol., 80, 4640-4649.
[Miyanaga 2001] Miyanaga, A.; Fushinobu,S.; Ito, K.; Wakagi, T. Crystal structure of cobalt-containing nitrile hydratase (2001), Biochem. Biophys. Res. Commun., 288, 1169-1174.
[Cui 2014] Cui, Y.; Cui, W.; Liu, Z.; Zhou, L.; Kobayashi, M.; Zhou, Z. Improvement of stability of nitrile hydratase via protein fragment swapping (2014), Biochem. Biophys. Res. Commun., 450, 401-408.
[Nelp 2014] Nelp, M.T.; Astashkin, A.V.; Breci, L.A.; McCarty, R.M.; Bandarian, V. The alpha subunit of nitrile hydratase is sufficient for catalytic activity and post-translational modification (2014), Biochemistry, 53, 3990-3994.
[Hopmann 2014] Hopmann, K.H. Full reaction mechanism of nitrile hydratase: a cyclic intermediate and an unexpected disulfide switch (2014), Inorg. Chem., 53, 2760-2762.
[Martinez 2014] Martinez, S.; Wu, R.; Sanishvili, R.; Liu, D.; Holz, R. The active site sulfenic acid ligand in nitrile hydratases can function as a nucleophile (2014), J. Am. Chem. Soc., 136, 1186-1189.
[Gumataotao 2013] Gumataotao, N.; Kuhn, M.L.; Hajnas, N.; Holz, R.C. Identification of an active site-bound nitrile hydratase intermediate through single turnover stopped-flow spectroscopy (2013), J. Biol. Chem., 288, 15532-15536.
[Liu 2014] Liu, Y.; Cui, W.; Liu, Z.; Cui, Y.; Xia, Y.; Kobayashi, M.; Zhou, Z. Enhancement of thermo-stability and product tolerance of Pseudomonas putida nitrile hydratase by fusing with self-assembling peptide (2014), J. Biosci. Bioeng., 118, 249-252.
[Pei 2014] Pei, X.; Yang, L.; Xu, G.; Wang, Q.; Wu, J. Discovery of a new Fe-type nitrile hydratase efficiently hydrating aliphatic and aromatic nitriles by genome mining (2014), J. Mol. Catal. B, 99, 26-33.
[Lipowicz 2013] Lipowicz, B.; Hanekop, N.; Schmitt, L.; Proksch, P. An aeroplysinin-1 specific nitrile hydratase isolated from the marine sponge Aplysina cavernicola (2013), Mar. Drugs, 11, 3046-3067.
[van Pelt 2011] van Pelt, S.; Zhang, M.; Otten, L.G.; Holt, J.; Sorokin, D.Y.; van Rantwijk, F.; Black, G.W.; Perry, J.J.; Sheldon, R.A. Probing the enantioselectivity of a diverse group of purified cobalt-centred nitrile hydratases (2011), Org. Biomol. Chem., 9, 3011-3019.
[Stein 2017] Stein, N.; Gumataotao, N.; Hajnas, N.; Wu, R.; Lankathilaka, K.P.W.; Bornscheuer, U.T.; Liu, D.; Fiedler, A.T.; Holz, R.C.; Bennett, B. Multiple states of nitrile hydratase from Rhodococcus equi TG328-2 structural and mechanistic insights from electron paramagnetic resonance and density functional theory studies (2017), Biochemistry, 56, 3068-3077 .
[Martinez 2017] Martinez, S.; Yang, X.; Bennett, B.; Holz, R.C. A cobalt-containing eukaryotic nitrile hydratase (2017), Biochim. Biophys. Acta, 1865, 107-112 .
[Guo 2015] Guo, F.; Wu, J.; Yang, L.; Xu, G. Overexpression of a nitrile hydratase from Klebsiella oxytoca KCTC 1686 in Escherichia coli and its biochemical characterization (2015), Biotechnol. Bioprocess Eng., 20, 995-1004 .
[Martinez 2015] Martinez, S.; Wu, R.; Krzywda, K.; Opalka, V.; Chan, H.; Liu, D.; Holz, R.C. Analyzing the catalytic role of active site residues in the Fe-type nitrile hydratase from Comamonas testosteroni Ni1 (2015), J. Biol. Inorg. Chem., 20, 885-894 .
[Lan 2017] Lan, Y.; Zhang, X.; Liu, Z.; Zhou, L.; Shen, R.; Zhong, X.; Cui, W.; Zhou, Z. Overexpression and characterization of two types of nitrile hydratases from Rhodococcus rhodochrous J1 (2017), PLoS ONE, 12, e0179833 .
[Sun 2016b] Sun, S.; Lu, T.; Yang, W.; Guo, J.; Rui, X.; Mao, S.; Zhou, L.; Dai, Y. Characterization of a versatile nitrile hydratase of the neonicotinoid thiacloprid-degrading bacterium Ensifer meliloti CGMCC 7333 (2016), RSC Adv., 6, 15501-15508 .